# MC2R
Organism: Homo sapiens
Protein name: Adrenocorticotropic hormone receptor

Ligands in cell-cell communication lists:
- POMC (Pro-opiomelanocortin): listed by Baccin 2019 (via LIANA), CellCall (via LIANA), CellChatDB (via LIANA), CellChatDB v2, CellPhoneDB (via LIANA), CellPhoneDB v5, CellTalkDB, Cellinker (via LIANA), ConnectomeDB2025, HPMR (via LIANA), LIANA consensus, LRdb, NicheNet v1, NicheNet v2, OmniPath ligrecextra, Pavlicev 2017, Qiao 2014, Ramilowski 2015, connectomeDB2020, iTALK; MELANOCORTIN signalling; secreted signaling; KEGG: hsa04080; Signaling by Proopiomelanocortin; ligand-receptor; secreted ligand; literature supported; stimulation; PMID 9058374, 12213892, 20371771
- ASIP (Agouti-signaling protein): listed by Baccin 2019 (via LIANA), CellTalkDB, Cellinker (via LIANA), ConnectomeDB2025, LIANA consensus, LRdb, NicheNet v1, NicheNet v2, OmniPath ligrecextra, Pavlicev 2017, Ramilowski 2015, connectomeDB2020, iTALK; secreted ligand; literature supported; predicted; inhibition; PMID 9058374, 20371771
- CRH (Corticotropin-releasing hormone): listed by Baccin 2019 (via LIANA), CellTalkDB, LIANA consensus, LRdb, NicheNet v1, NicheNet v2, OmniPath ligrecextra, Ramilowski 2015, iTALK; literature supported; stimulation; PMID 26198319, 32196115
- AGRP (Agouti-related protein): listed by CellPhoneDB v5, OmniPath ligrecextra, Pavlicev 2017; Signaling by Agouti-related protein; ligand-receptor; inhibitory; inhibition; PMID 20371771
- (-)-Morphine: listed by MetaLinksDB; metabolite binding; score 480
- 2-Arachidonyl Glycerol ether: listed by MetaLinksDB; metabolite binding; score 205
- ADCYAP1 (Pituitary adenylate cyclase-activating polypeptide): listed by NicheNet v1; predicted
- ADM (Pro-adrenomedullin): listed by NicheNet v1; predicted
- ADM2 (Protein ADM2): listed by NicheNet v1; predicted
- AVP (Vasopressin-neurophysin 2-copeptin): listed by NicheNet v1; predicted
- Acetaldehyde: listed by MetaLinksDB; metabolite binding; score 322
- Adenosine: listed by MetaLinksDB; metabolite binding; score 921
- Alfentanil: listed by MetaLinksDB; metabolite binding; score 273
- Amitriptyline: listed by MetaLinksDB; metabolite binding; score 286
- Amoxapine: listed by MetaLinksDB; metabolite binding; score 214
- Amphetamine: listed by MetaLinksDB; metabolite binding; score 275
- Anandamide: listed by MetaLinksDB; metabolite binding; score 211
- CALCA (Calcitonin gene-related peptide 1): listed by NicheNet v1; predicted
- CALCB (Calcitonin gene-related peptide 2): listed by NicheNet v1; predicted
- CGA (Glycoprotein hormones alpha chain): listed by NicheNet v1; predicted
- Carvedilol: listed by MetaLinksDB; metabolite binding; score 274
- Chlorpromazine: listed by MetaLinksDB; metabolite binding; score 267
- Ciprofloxacin: listed by MetaLinksDB; metabolite binding; score 282
- Clenbuterol: listed by MetaLinksDB; metabolite binding; score 276
- Cortisol: listed by MetaLinksDB; metabolite inhibition; score 947
- Cyclohexylamine: listed by MetaLinksDB; metabolite binding; score 307
- D-Mannose: listed by MetaLinksDB; metabolite binding; score 322
- Desipramine: listed by MetaLinksDB; metabolite binding; score 280
- Dopamine: listed by MetaLinksDB; metabolite binding; score 925
- FSHB (Follitropin subunit beta): listed by NicheNet v1; predicted
- GCG (Pro-glucagon): listed by NicheNet v1; predicted
- GHRH (Somatoliberin): listed by NicheNet v1; predicted
- GIP (Gastric inhibitory polypeptide): listed by NicheNet v1; predicted
- Glycine: listed by MetaLinksDB; metabolite binding; score 283
- Histamine: listed by MetaLinksDB; metabolite binding; score 935; metabolite activation
- IAPP (Islet amyloid polypeptide): listed by NicheNet v1; predicted
- INSL3 (Insulin-like 3): listed by NicheNet v1; predicted
- LHB (Lutropin subunit beta): listed by NicheNet v1; predicted
- NPS (Neuropeptide S): listed by NicheNet v1; predicted
- Norepinephrine: listed by MetaLinksDB; metabolite binding; score 929
- Nortriptyline: listed by MetaLinksDB; metabolite binding; score 286
- Oxymetazoline: listed by MetaLinksDB; metabolite binding; score 270
- PA(16:0/16:0): listed by MetaLinksDB; metabolite binding; score 322
- PE(16:0/16:0): listed by MetaLinksDB; metabolite binding; score 322
- PTH (Parathyroid hormone): listed by NicheNet v1; predicted
- PTH2 (Tuberoinfundibular peptide of 39 residues): listed by NicheNet v1; predicted
- PTHLH (Parathyroid hormone-related protein): listed by NicheNet v1; predicted
- Palmitic acid: listed by MetaLinksDB; metabolite binding; score 467; metabolite activation
- Polyoxyethylene 40 monostearate: listed by MetaLinksDB; metabolite binding; score 287
- Prazosin: listed by MetaLinksDB; metabolite binding; score 366
- Prostaglandin E1: listed by MetaLinksDB; metabolite binding; score 271
- Prostaglandin E2: listed by MetaLinksDB; metabolite binding; score 928
- RLN1 (Prorelaxin H1): listed by NicheNet v1; predicted
- RLN2 (Prorelaxin H2): listed by NicheNet v1; predicted
- RLN3 (Relaxin-3): listed by NicheNet v1; predicted
- Retinal: listed by MetaLinksDB; metabolite binding; score 322
- SCT (Secretin): listed by NicheNet v1; predicted
- Serotonin: listed by MetaLinksDB; metabolite binding; score 928
- TSHB (Thyrotropin subunit beta): listed by NicheNet v1; predicted
- Tamsulosin: listed by MetaLinksDB; metabolite binding; score 325
- Thioproperazine: listed by MetaLinksDB; metabolite binding; score 275
- Thymidine: listed by MetaLinksDB; metabolite binding; score 205
- Trazodone: listed by MetaLinksDB; metabolite binding; score 209
- Trehalose: listed by MetaLinksDB; metabolite binding; score 322
- VIP (VIP peptides): listed by NicheNet v1; predicted
- Valsartan: listed by MetaLinksDB; metabolite binding; score 417; metabolite activation
- beta-Ionone: listed by MetaLinksDB; metabolite binding; score 322